Hamamy syndrome
KEGG disease H02234
Category: Congenital malformation

Hamamy syndrome (HMMS) is a rare autosomal recessive syndrome comprising severe hypertelorism, brachycephaly, abnormal ears, sloping shoulders, enamel hypoplasia, and osteopenia with repeated fractures. Patients have severe myopia, mild to moderate sensori-neural hearing loss and borderline intelligence. It has been reported that mutations in IRX5 cause HMMS by repressing SDF1. SDF1 encodes a chemokine essential for cranial neural crest cell migration.

Genes:
IRX5 (iroquois homeobox 5)

Classification:
Human diseases in ICD-11 classification > 20 Developmental anomalies > Multiple developmental anomalies or syndromes > LD25  Syndromes with face or limb anomalies as a major feature

Cross-references:
ICD-11: LD25.Y
OMIM: 611174

References:
Bonnard C et al. Mutations in IRX5 impair craniofacial development and germ cell migration via SDF1. Nat Genet 44:709-13 (2012) doi:10.1038/ng.2259
Hamamy HA et al. Severe hypertelorism, midface prominence, prominent/simple ears, severe myopia, borderline intelligence, and bone fragility in two brothers: new syndrome? Am J Med Genet A 143A:229-34 (2007) doi:10.1002/ajmg.a.31594
